Lipid A biosynthesis myristoyltransferase 1 (gene LPXM1, UniProt P59198, HMDBP13832); also called Kdo(2)-lauroyl-lipid IV(A) myristoyltransferase 1

Organism: Shigella flexneri
EC: 2.3.1.243
Specific function: Catalyzes the transfer of myristate from myristoyl-acyl carrier protein (ACP) to Kdo(2)-(lauroyl)-lipid IV(A) to form Kdo(2)-lipid A. Can probably also catalyze the transfer of myristate to Kdo(2)-(palmitoleoyl)-lipid IV(A) to form the cold-adapted Kdo(2)-lipid A.
Domains: Lip_A_acyltrans (PF03279)

Pathways
KDO(2)-lipid A biosynthesis; Lipopolysaccharide biosynthesis (map00540)

Associated metabolites
Lipopolysaccharide

Gene Ontology
Biological process: Kdo2-lipid A biosynthetic process; lipopolysaccharide biosynthetic process
Cellular component: integral to plasma membrane; Gram-negative-bacterium-type cell wall
Molecular function: myristoyltransferase activity

References
PMID 12384590, PMID 11994481, PMID 18359815, PMID 12704152